Ortholog: transmembrane protein 223
KEGG ortholog K27342
Symbol: TMEM223

Functional classification:
KEGG Orthology (KO) > Brite Hierarchies > Protein families: genetic information processing > Mitochondrial biogenesis
Mitochondrial biogenesis > Mitochondrial quality control factors > Mitochondrial respiratory chain complex assembly factors > Complex-IV assembly factors

Genes in model organisms:
Homo sapiens (human): TMEM223
Mus musculus (house mouse): Tmem223
Drosophila melanogaster (fruit fly): CG12935
Rattus norvegicus (rat): Tmem223
Danio rerio (zebrafish): tmem223

Cross-references:
GO: 0097177
TC: 8.A.115.1

References:
Dennerlein S et al. Defining the interactome of the human mitochondrial ribosome identifies SMIM4 and TMEM223 as respiratory chain assembly factors. Elife 10:68213 (2021) doi:10.7554/eLife.68213
